Reaction: H(+) + catechol + NADPH = (1R,2R)-1,2-dihydrobenzene-1,2-diol + NADP(+)
Mass and charge balanced.
Compounds:
- H(+) (MNXM1; mnx:PROTON), H, charge 1, SMILES [H+]
- catechol (MNXM731896; chebi:18135), C6H6O2, charge 0, SMILES OC1=CC=CC=C1O
- NADPH (MNXM738702; chebi:57783), C21H26N7O17P3, charge -4, SMILES NC(=O)C1=CN([C@@H]2O[C@H](COP(=O)([O-])OP(=O)([O-])OC[C@H]3O[C@@H](N4C=NC5=C4N=CN=C5N)[C@H](OP(=O)([O-])[O-])[C@@H]3O)[C@@H](O)[C@H]2O)C=CC1
- (1R,2R)-1,2-dihydrobenzene-1,2-diol (MNXM4901; chebi:10702), C6H8O2, charge 0, SMILES O[C@@H]1C=CC=C[C@H]1O
- NADP(+) (MNXM5; chebi:58349), C21H25N7O17P3, charge -3, SMILES NC(=O)C1=CC=C[N+]([C@@H]2O[C@H](COP(=O)([O-])OP(=O)([O-])OC[C@H]3O[C@@H](N4C=NC5=C4N=CN=C5N)[C@H](OP(=O)([O-])[O-])[C@@H]3O)[C@@H](O)[C@H]2O)=C1

The same reaction in each source database:
- KEGG: trans-1,2-Dihydrobenzene-1,2-diol + NADP+ <=> Catechol + NADPH + H+
- MetaCyc: (1R,2R)-cyclohexa-3,5-diene-1,2-diol + NADP+ <=> catechol + NADPH + H+
- Rhea: (1R,2R)-1,2-dihydrobenzene-1,2-diol + NADP(+) = catechol + NADPH + H(+)
- SABIO-RK: NADP+ + trans-1,2-Dihydrobenzene-1,2-diol = H+ + NADPH + Catechol
- ModelSEED: NADP + trans-1,2-Dihydrobenzene-1,2-diol = NADPH + H+ + Catechol

Names: trans-1,2-dihydrobenzene-1,2-diol:NADP+ oxidoreductase; R00814; dihydrodiol dehydrogenase; trans-1,2-dihydrobenzene-1,2-diol dehydrogenase; alcohol dehydrogenase (NADP(+)); 3alpha-hydroxysteroid 3-dehydrogenase (Si-specific)
EC numbers: 1.1.1.2 (alcohol dehydrogenase (NADP(+))); 1.1.1.50 (3alpha-hydroxysteroid 3-dehydrogenase (Si-specific)); 1.3.1.20 (trans-1,2-dihydrobenzene-1,2-diol dehydrogenase)
Source identifiers: KEGG R00814, MetaCyc 1.3.1.20-RXN, Rhea 16729, SABIO-RK 1157, ModelSEED rxn00585
MetaNetX MNXR106702
